Relations between molecules in a Homo sapiens pathway from PANTHER.
The pairs below are inferred automatically from reactions and complexes. Any citations are for those, not for the pair itself.

Found in complexes with one another: COP1, TP53.
Found in complexes with one another: COP1, TP63.
Found in complexes with one another: COP1, TP73.
Found in complexes with one another: MDM2, TP53 [PMID 10766163, 11070080, 14681455, 14707283, 15210108, 18172499 and 3 more].
Found in complexes with one another: MDM2, TP63.
Found in complexes with one another: MDM2, TP73.
Found in complexes with one another: MDM4, TP53 [PMID 14681455, 14707283, 19521340, 23002429, 30689920].
Found in complexes with one another: MDM4, TP63.
Found in complexes with one another: MDM4, TP73.

Genes (6): COP1, MDM2, MDM4, TP53, TP63, TP73

Pathway: P53 pathway feedback loops 1